Organism: Shewanella loihica (strain ATCC BAA-1088 / PV-4)

Sub-pathway: D-alanine from L-alanine
Step 1 of 1: Alanine racemase, gene alr (Shew_3277), UniProt A3QI45, EC 5.1.1.1
  L-alanine = D-alanine [RHEA:20249]
  Cofactors: pyridoxal 5'-phosphate
  Evidence for the pathway: by sequence model

Pathway: D-alanine biosynthesis (amino-acid biosynthesis) in Shewanella loihica (strain ATCC BAA-1088 / PV-4).
